Transcriptomic Study on Ovine Immune Responses to Fasciola hepatica Infection
Transcriptomic Study on Ovine Immune Responses to Fasciola hepatica Infection. Yan Fu, et al. PLoS Negl Trop Dis. 2016 Sep;10(9):e0005015. PMC5035020, Fig 4

The TGFB signaling pathway is represented with gene expression (log2 fold-change) values overlaid. Red shading indicates increased expression in PBMCs at T2 compared to T1. Green shading indicates decreased expression in PBMC at T2 compared to T1. Color intensity indicates expression level. White and grey shading indicates no significantly differential expression, and filtered out due to low expression respectively.

Possible Homo sapiens genes, matched automatically to the figure's text: NODAL, RPEL1, SKI, GRB2, GSC, TLK2
